# P2RX2
Organism: Homo sapiens
Protein name: P2X purinoceptor 2

Ligands in cell-cell communication lists:
Adenosine triphosphate: listed by MEBOCOST, MetaLinksDB; metabolite receptor; metabolite activation; score 994; PMID 24335194
ADP: listed by MetaLinksDB; metabolite activation; score 842
Uridine 5'-diphosphate: listed by MetaLinksDB; metabolite activation; score 818
Uridine triphosphate: listed by MetaLinksDB; metabolite activation; score 848